Regulator: nivolumab
Type: antibody
Organism: Homo sapiens
Identifier: DB09035

Targets:
nivolumab (antibody) down-regulates the activity of PDCD1 by binding. PMID 26351349